Glycerol degradation via glycerol kinase pathway in Pasteurella multocida (strain Pm70)

Class: Polyol metabolism

Sub-pathway: sn-glycerol 3-phosphate from glycerol
Step 1 of 1: Glycerol kinase, gene glpK (PM1446), UniProt P57944, EC 2.7.1.30
  glycerol + ATP = sn-glycerol 3-phosphate + ADP + H(+) [RHEA:21644]
  Regulation: Inhibited by fructose 1,6-bisphosphate (FBP).
  Evidence for the pathway: by sequence model

Sub-pathway: glycerone phosphate from sn-glycerol 3-phosphate (anaerobic route)
Step 1 of 1: Anaerobic glycerol-3-phosphate dehydrogenase subunit B, gene glpB (PM1441), UniProt Q9CL07, EC 1.1.5.3
  a quinone + sn-glycerol 3-phosphate = dihydroxyacetone phosphate + a quinol [RHEA:18977]
  Cofactors: FMN
  Evidence for the pathway: by sequence model
